DSP: innate immunity interactions
Curated in InnateDB. Organism: Homo sapiens.

- EEB physically associates with DSP (physical association). anti bait coimmunoprecipitation, epithelial cell, prostate gland, PMID 24457600
- SFTPA1 physically associates with DSP (physical association). pull down, mature neutrophil, peripheral blood, PMID 21204009